# Methylureidoacrylate + H2O <=> Methylaminoacrylate + Carbamate
KEGG reaction R12624

Equation:
Methylureidoacrylate + H2O <=> Methylaminoacrylate + Carbamate

Compounds:
- H2O (C00001, H2O)
- Carbamate (C01563, CH3NO2)
- Methylaminoacrylate (C20255, C4H7NO2)
- Methylureidoacrylate (C20256, C5H8N2O3)

Substrate-product pairs:
- Methylaminoacrylate / Methylureidoacrylate (RC02737)

Enzymes:
- ureidoacrylate amidohydrolase (EC 3.5.1.110)

Comment:
- the first step of two-step reaction (see R12623, R12624+R07316)
